# The Ciliate 9 TMS Membrane Protein (C9MP) Family (TC 9.B.276)

Transporter Classification Database family. Class 9: Incompletely Characterized Transport Systems; subclass 9.B: Putative transport proteins.

The Ciliate 9 TMS Membrane Protein (C9MP) Family Nothing is known about the functions of the N-terminal hydrophobic domains of these proteins other than they have about 9 TMSs followed by a large hydrophilic domain. Homologues of the N-terminal transmembrane domain are found only in ciliates. However, the C-terminal hydrophilic domain is universal. It is a chromosomal segregation ATPase, Smc (Structural maintenance of chromosomes), that binds DNA throughout much of all of the cell cycle. The SMC (Rabaptin; neuromodulin) family includes condensin and cohesin, which structure chromosomes to enable mitosis and long-range gene regulation. The mechanism of loop formation and the implications for how these complexes ultimately shape chromosomes have been discussed (van Ruiten and Rowland 2018). The rewired cellular metabolism in ciliate class Litostomatea via expanded gene families and whole genome duplication (WGD) events might be the genetic basis for the predation ability of raptorial ciliates (Zhou et al. 2024).